The Transmembrane Protein 168 (TMEM168) Family (TC 8.A.171)

Transporter Classification Database family. Class 8: Accessory Factors Involved in Transport; subclass 8.A: Auxiliary transport proteins. 4 transport systems.

8.A.171.1.1  Transmembrane protein 168, TMEM168, of 697 aas and 13 or 14 TMS in a 4 + 5 or 6 + 3 TMS arrangement. TMEM168 mutations reduce cardiomyocyte cell surface expression of Nav1.5 (TC# 1.A.1.10.3) through alphaB-crystallin intracellular dynamics (see family description).
  Example: TMEM168 of Homo sapiens
  Protein: TMEM168 (Q9H0V1) - Transmembrane protein 168 - Homo sapiens (Human) - 12 TMS - Membrane / Multi-pass membrane protein

8.A.171.1.2  Uncharacterized TMEM168 homologue of 533 aas and 12 or 13 TMSs in a 4 + 3 + 2 + 2 or 3 + 1 TMS arrangement.
  Example: TMEM168 of Paragonimus westermani
  Protein: KAF8563798.1 - hypothetical protein P879_09919 - Paragonimus westermani - 10 TMS

8.A.171.1.3  Uncharacterized protein of 503 aas and 12 TMSs in a 3 + 5 + 2 + 2 TMS arrangement.
  Example: UP of Trichuris trichiura (human whipworm)
  Protein: CDW58763.1 - hypothetical protein TTRE_0000708801 - Trichuris trichiura - 11 TMS

8.A.171.1.4  Uncharacterized TMEM168 homologue of 1163 aas and ~15 TMSs in a 2 + 2 + 3 + 3 + 3 +2 TMS arrangement.
  Example: UP of Brachionus calyciflorus
  Protein: CAF0816190.1 - unnamed protein product - Brachionus calyciflorus - 13 TMS